Reaction: 4-Carboxy-2-hydroxy-6-methoxy-6-oxohexa-2,4-dienoate + H(+) = 3-O-methylgallate + O2
Mass and charge balanced.
Compounds:
- 4-Carboxy-2-hydroxy-6-methoxy-6-oxohexa-2,4-dienoate (MNXM1371959; seedM:cpd19610), C8H6O7, charge -2, SMILES COC(=O)CC(=CC(=O)C(=O)[O-])C(=O)[O-]
- H(+) (MNXM1; mnx:PROTON), H, charge 1, SMILES [H+]
- 3-O-methylgallate (MNXM2329; chebi:19950), C8H7O5, charge -1, SMILES COC1=CC(C(=O)[O-])=CC(O)=C1O
- O2 (MNXM735438; chebi:15379), O2, charge 0, SMILES O=O

The same reaction in each source database:
- ModelSEED: O2 + 3-O-Methylgallate = H+ + 4-Carboxy-2-hydroxy-6-methoxy-6-oxohexa-2,4-dienoate

Names: 3-O-methylgallate:oxygen 3,4-oxidoreductase (decyclizing); 3-methylgallate 3,4-dioxygenase; R09272
EC numbers: 1.13.11.-
Source identifiers: ModelSEED rxn16132
MetaNetX MNXR198030
